# ultra-long-chain-mono-unsaturated-(3R)-3-hydroxyacyl-[acyl-carrier protein] hydro-lyase (ultra-long-chain mono-unsaturated trans-2-enoyl-[acyl-carrier protein]-forming)
KEGG reaction R13268

Equation:
Ultra-long-chain mono-unsaturated (3R)-3-hydroxyacyl-[acyl-carrier protein] <=> Ultra-long-chain mono-unsaturated trans-2-enoyl-[acyl-carrier protein] + H2O

Compounds:
* H2O (C00001, H2O)
* Ultra-long-chain mono-unsaturated (3R)-3-hydroxyacyl-[acyl-carrier protein] (C22867, C5H8O2SR(R1))
* Ultra-long-chain mono-unsaturated trans-2-enoyl-[acyl-carrier protein] (C22868, C5H6OSR(R1))

Substrate-product pairs:
* Ultra-long-chain mono-unsaturated (3R)-3-hydroxyacyl-[acyl-carrier protein] / Ultra-long-chain mono-unsaturated trans-2-enoyl-[acyl-carrier protein] (RC01095)

Pathways:
* Mycolic acid biosynthesis (map00074)
* Metabolic pathways (map01100)
* Biosynthesis of secondary metabolites (map01110)

Modules:
* Meromycolic acid biosynthesis, initiation and elongation FAS II (KasA) (M00885)
* Meromycolic acid biosynthesis, initiation and elongation FAS II (KasA and KasB) (M00886)

Enzymes:
* (EC 4.2.1.-)

Orthologs:
* meromycolic acid (3R)-3-hydroxyacyl-[acyl-carrier protein] dehydratase HadA (hadA, K27071)
* meromycolic acid (3R)-3-hydroxyacyl-[acyl-carrier protein] dehydratase HadB (hadB, K27072)
* meromycolic acid (3R)-3-hydroxyacyl-[acyl-carrier protein] dehydratase HadAB (hadAB, K27689)

Comment:
* general reaction

References:
* Sacco E et al. The missing piece of the type II fatty acid synthase system from Mycobacterium tuberculosis. Proc Natl Acad Sci U S A 104:14628-33 (2007) PMID:17804795
* Takayama K et al. Pathway to synthesis and processing of mycolic acids in Mycobacterium tuberculosis. Clin Microbiol Rev 18:81-101 (2005) PMID:15653820
* Cantaloube S et al. The Mycobacterium tuberculosis FAS-II dehydratases and methyltransferases define  the specificity of the mycolic acid elongation complexes. PLoS One 6:e29564 (2011) PMID:22216317
